OR52D1 (olfactory receptor, family 52, subfamily D, member 1)
Signalling relations curated in SPIKE. Organism: Homo sapiens.

- Member of: Olfactory receptors-F52 (family)